# intramembrane prenyl-peptidase
KEGG ortholog K08658
Symbol: RCE1, FACE2
EC: 3.4.26.1

## Reactions catalysed
- S-Farnesyl protein + H2O <=> Protein C-terminal S-farnesyl-L-cysteine + Peptide (R09845)

## Pathways
- Terpenoid backbone biosynthesis (map00900)
- Biosynthesis of secondary metabolites (map01110)

## Functional classification
- KEGG Orthology (KO) > Brite Hierarchies > Protein families: metabolism > Peptidases and inhibitors
- Enzymes > 3. Hydrolases > 3.4  Acting on peptide bonds (peptidases) > 3.4.26  Glutamic endopeptidases > 3.4.26.1  intramembrane prenyl-peptidase Rce1
- Peptidases and inhibitors > Glutamic peptidases > Family G5: prenyl protease 2 family

## Genes in model organisms
- Homo sapiens (human): RCE1
- Mus musculus (house mouse): Rce1
- Drosophila melanogaster (fruit fly): Sras
- Caenorhabditis elegans (nematode): fce-2
- Saccharomyces cerevisiae (budding yeast): RCE1
- Arabidopsis thaliana (thale cress): FACE2
- Rattus norvegicus (rat): Rce1
- Danio rerio (zebrafish): rce1a, rce1b
- Schizosaccharomyces pombe (fission yeast): rce1
- Oryza sativa japonica (Japanese rice): 9268853

## References
- Turkenkopf IJ et al. Zucker and Wistar diabetic fatty rats show different response to adrenalectomy. Am J Physiol 261:R912-9 (1991) PMID:1928436
- Bracha-Drori K et al. Functional analysis of Arabidopsis postprenylation CaaX processing enzymes and their function in subcellular protein targeting. Plant Physiol 148:119-31 (2008) doi:10.1104/pp.108.120477
- Freije JM et al. Identification and chromosomal location of two human genes encoding enzymes potentially involved in proteolytic maturation of farnesylated proteins. Genomics 58:270-80 (1999) doi:10.1006/geno.1999.5834
